Pathway figure: Actions of Nec-1 and its derivatives in a mouse system
Paper: Necrostatin-1 blocks both RIPK1 and IDO: consequences for the study of cell death in experimental disease models. P Vandenabeele, et al. Cell Death Differ. 2013 Feb;20(2):185-187. PMC3554339, Figure 1
Automatic matches of the figure's words to Homo sapiens gene names (unchecked): TNF, IFNG, TRADD, TRAF2, TRAF5, RIPK1, CYLD, FADD, RIPK3

Caption: Actions of Nec-1 and its derivatives in a mouse system. (a) Chemical structures of Nec-1 derivatives targeting RIPK1: active compound Nec-1, inactive variant Nec-1i and stable variant Nec-1s/7-Cl-O-Nec-1. (b) Effect of Nec-1 derivatives on two pathways involving cell death and inflammation. The TNFR1 signaling pathway mediated by RIPK1 versus the IDO–kynurenine pathway are shown in parallel. TNFR1 signaling can lead to cell survival, apoptosis or necroptosis mediated by formation of three distinct signaling complexes: the membrane-bound Complex I (CI), the cytosolic Complex II or the necrosome, respectively. RIPK1 ubiquitination by cIAPs or LUBAC within the CI functions as a platform to initiate activation of NF-kB and MAPK, resulting in cell survival and inflammation through gene induction. Deubiquitination of RIPK1 by CYLD leads to formation of either CIIa or CIIb (the latter in cIAP-depleted conditions, also called ripoptosome), both leading to apoptosis mediated by caspase-8. Only apoptosis mediated by CIIb is dependent on RIPK1 activity and is thus inhibited by Nec-1. RIPK1 and RIPK3 pro-necrotic activity is restrained by caspase-8 activity in the pro-apoptotic CIIa and CIIb, but inhibition or loss of caspase-8 results in necrosome formation and subsequent necroptosis. This process is dependent on RIPK1 kinase activity and is inhibited by Nec-1. Excess apoptosis or necroptosis may induce inflammation, though in general apoptosis is anti-inflammatory (represented by arrows of different size) through release of specific DAMPs. Thus, all three TNF-induced pathways may result in pathologies associated with cell death and inflammation (X representing harmful effects). Both Nec-1 and Nec-1i also inhibit IDO. The IDO–kynurenine pathway is activated under inflammatory conditions and exerts immunomodulatory functions. Consequently, inhibition of this pathway may also result in pathologies associated with cell death and inflammation. At higher concentrations both Nec-1 and Nec-1i inhibit RIPK1 with equal potency but at low concentration both are toxic (this concentration effect is represented by gradient in a triangle and X represents harmful effects). Nec-1s, which inhibits RIPK1 and subsequent necroptosis, lacks the IDO inhibitory activity and concentration-dependent toxicity in vivo. DAMPs, damage-associated molecular patterns, a, apoptotic, n, necrotic
